EC 2.7.7.19: polynucleotide adenylyltransferase

Other names: NTP polymerase; poly(A) polymerase; RNA adenylating enzyme
Class: Transferases (EC 2.-.-.-) > Transferring phosphorus-containing groups (EC 2.7.-.-) > Nucleotidyltransferases (EC 2.7.7.-)
Reaction catalysed:
- RNA(n) + ATP = RNA(n)-3'-adenine ribonucleotide + diphosphate
Rhea reactions: RNA(n) + ATP = RNA(n)-3'-adenine ribonucleotide + diphosphate (RHEA:11332)
Comments:
- Also acts slowly with CTP.
- Catalyzes template-independent extension of the 3'-end of a RNA strand by one nucleotide at a time.
- Cannot initiate a chain de novo.
- The primer, depending on the source of the enzyme, may be an RNA or DNA fragment or oligo(A) bearing a 3'-OH terminal group.
- See also EC 2.7.7.6.
Cofactors recorded on its proteins: Mn(2+) (88), Mg(2+) (87)

Swiss-Prot proteins (143 in 94 organisms):
- Acanthamoeba polyphaga mimivirus (APMV): MIMI_R341 (Q5UQS6)
- African swine fever virus (isolate Pig/Kenya/KEN-50/1950) (ASFV): Ken-079 (P0C9D5)
- African swine fever virus (isolate Tick/Malawi/Lil 20-1/1983) (ASFV): Mal-075 (P0C9D2)
- African swine fever virus (isolate Tick/South Africa/Pretoriuskop Pr4/1996) (ASFV): Pret-079 (P0C9D3)
- African swine fever virus (isolate Warthog/Namibia/Wart80/1980) (ASFV): War-077 (P0C9D4)
- African swine fever virus (strain Badajoz 1971 Vero-adapted) (Ba71V) (ASFV): Ba71V-067 (Q65159)
- Ailuropoda melanoleuca (Giant panda): TUT1 (D2HS90)
- Alphavirus salmon subtype 1 (SAV1) (Salmon pancreas disease virus subtype 1): Q8JJX1
- Alphavirus salmon subtype 2 (SAV2) (Sleeping disease virus): Q8QL53
- Arabidopsis thaliana (Mouse-ear cress): PAPS1 (Q9LMT2), PAPS2 (O82312), PAPS3 (Q56XM9), PAPS4 (Q8VYW1)
- Aura virus (AURAV): Q86924
- Barmah forest virus (BFV): P87515
- Bebaru virus (BEBV): H6STZ4
- Bos taurus (Bovine): TENT2 (Q2HJ44), PAPOLA (P25500), TUT1 (Q1JPD6), TENT5B (Q29RH2)
- Buggy Creek virus (BUGCV): H6STZ6
- Caenorhabditis elegans: gld-2 (O17087), gld-4 (G5EFL0)
- Camelpox virus (strain CMS): OPG063 (Q8QQ67)
- Camelpox virus (strain M-96): OPG063 (Q8V2W4)
- Canarypox virus (CNPV): PAPL (Q6VZL8)
- Candida albicans (strain SC5314 / ATCC MYA-2876) (Yeast): PAPA (Q9UW26), PAPALPHA (O42617)
- Chikungunya virus (strain 37997) (CHIKV): Q5XXP4
- Chikungunya virus (strain S27-African prototype) (CHIKV): Q8JUX6
- Cowpox virus (strain Brighton Red) (CPV): OPG063 (Q8QMZ9)
- Cowpox virus (strain GRI-90 / Grishak) (CPV): OPG063 (Q80E12)
- Cryptococcus deneoformans (strain JEC21 / ATCC MYA-565) (Cryptococcus neoformans var. neoformans serotype D): CID14 (Q5K9E2)
- Danio rerio (Zebrafish) (Brachydanio rerio): tent2 (Q503I9), tut1 (Q4KMD7), tent5c (Q7ZUP1)
- Deerpox virus (strain Mule deer/United States/W-848-83/1983) (DPV): PAPL (Q08FW1)
- Deerpox virus (strain W-1170-84) (DPV): PAPL (Q08FE1)
- Dictyostelium discoideum (Social amoeba): papA (Q54J73)
- Drosophila melanogaster (Fruit fly): Gld2 (Q9VD44), wisp (Q9VYS4), MTPAP (O46102), Trf4-1 (Q7KVS9)
- Eastern equine encephalitis virus (EEEV) (Eastern equine encephalomyelitis virus): Q66580
- Eastern equine encephalitis virus (strain Florida 91-469) (EEEV) (Eastern equine encephalomyelitis virus): Q4QXJ8
- Eastern equine encephalitis virus (strain PE-0.0155) (EEEV) (Eastern equine encephalomyelitis virus): Q306W6
- Eastern equine encephalitis virus (strain PE-3.0815) (EEEV) (Eastern equine encephalomyelitis virus): Q306W8
- Ectromelia virus (strain Moscow) (ECTV) (Mousepox virus): OPG063 (Q8JLG4)
- Eilat virus (EILV): J9U6E6
- Entamoeba histolytica (strain ATCC 30459 / HM-1:IMSS / ABRM): 16.t00038 (Q51D88)
- Eremothecium gossypii (strain ATCC 10895 / CBS 109.51 / FGSC 9923 / NRRL Y-1056) (Yeast) (Ashbya gossypii): TRF5 (Q9HFW3)
- Escherichia coli (strain K12): pcnB (P0ABF1)
- Escherichia coli O157:H7: pcnB (P0ABF3)
- Escherichia coli O6:H1 (strain CFT073 / ATCC 700928 / UPEC): pcnB (P0ABF2)
- Fowlpox virus (FPV): PAPL (P0DTA8)
- Fowlpox virus (strain NVSL) (FPV): PAPL (P0DTA7)
- Gallus gallus (Chicken): TENT5C (Q5ZL95)
- Getah virus (GETV): Q5Y389
- Haemophilus influenzae (strain ATCC 51907 / DSM 11121 / KW20 / Rd): pcnB (P44439)
- Homo sapiens (Human): TENT2 (Q6PIY7), MTPAP (Q9NVV4), TENT4B (Q8NDF8), TENT4A (Q5XG87), PAPOLA (P51003), PAPOLB (Q9NRJ5), PAPOLG (Q9BWT3), TUT1 (Q9H6E5), TENT5A (Q96IP4), TENT5B (Q96A09), TENT5C (Q5VWP2), TENT5D (Q8NEK8)
- Horsepox virus (HSPV): OPG063 (Q0GP30)
- Lumpy skin disease virus (LSDV): PAPL (Q91MX5)
- Macaca fascicularis (Crab-eating macaque) (Cynomolgus monkey): TENT5C (Q4R8X4)
- Mayaro virus (strain Brazil) (MAYV): Q8QZ73
- Middelburg virus: P03318
- Molluscum contagiosum virus subtype 1 (MOCV) (MCVI): PAPL (Q98199)
- Monkeypox virus (MPXV): OPG063 (A0A7H0DN36)
- Mus musculus (Mouse): Tent2 (Q91YI6), Mtpap (Q9D0D3), Tent4b (Q68ED3), Tent4a (Q6PB75), Papola (Q61183), Papolb (Q9WVP6), Papolg (Q6PCL9), Tut1 (Q8R3F9), Tent5a (D3Z5S8), Tent5b (Q8C152), Tent5c (Q5SSF7)
- Myxoma virus (strain Lausanne) (MYXV): PAPL (Q9Q8R9)
- Ndumu virus (NDUV): H6SU00
- Nile crocodilepox virus (isolate Crocodylus niloticus/Zimbabwe/Ume/2001) (CRV): PAPL (Q070J7)
- O'nyong-nyong virus (strain Gulu) (ONNV): P13886
- O'nyong-nyong virus (strain Igbo Ora) (ONNV) (Igbo Ora virus): O90370
- O'nyong-nyong virus (strain SG650) (ONNV): O90368
- Orf virus (strain NZ2) (OV NZ-2): PAPL (Q2F8F7)
- Rabbit fibroma virus (strain Kasza) (RFV) (Shope fibroma virus (strain Kasza)): PAPL (Q9Q944)
- Rabbitpox virus (strain Utrecht) (RPV): OPG063 (Q6RZP5)
- Rattus norvegicus (Rat): Tent2 (Q5U315), Tut1 (Q3MHT4), Tent5b (B0BNK8), Tent5c (Q5XIV0)
- Ross river virus (strain NB5092) (RRV): P13887
- Ross river virus (strain T48) (RRV): P13888
- Saccharomyces cerevisiae (strain ATCC 204508 / S288c) (Baker's yeast): PAP2 (P53632), PAP1 (P29468), TRF5 (P48561)
- Sagiyama virus (SAGV): Q9JGL0
- Salmonella typhi: pcnB (Q8Z9C3)
- Salmonella typhimurium (strain LT2 / SGSC1412 / ATCC 700720): pcnB (Q8ZRQ8)
- Schizosaccharomyces pombe (strain 972 / ATCC 24843) (Fission yeast): cid11 (O74326), cid12 (O74518), cid13 (Q9UT49), cid14 (Q9UTN3), pla1 (Q10295)
- Semliki forest virus (SFV): P08411
- Sindbis virus (SINV): P03317
- Sindbis virus subtype Ockelbo (strain Edsbyn 82-5) (OCKV) (Ockelbo virus): P27283
- Southern elephant seal virus (SESV): H6SU02
- Swinepox virus (strain Swine/Nebraska/17077-99/1999) (SWPV): PAPL (Q8V3R4)
- Vaccinia virus (strain Ankara) (VACV): OPG063 (O57184)
- Vaccinia virus (strain Copenhagen) (VACV): OPG063 (P21079)
- Vaccinia virus (strain Tian Tan) (VACV): OPG063 (Q9JFD9)
- Vaccinia virus (strain Western Reserve) (VACV) (Vaccinia virus (strain WR)): OPG063 (P23371)
- Variola virus: OPG063 (P0DOM2)
- Variola virus (isolate Human/India/Ind3/1967) (VARV) (Smallpox virus): OPG063 (P0DOM1)
- Venezuelan equine encephalitis virus (VEEV): Q8V294
- Venezuelan equine encephalitis virus (strain 3880) (VEEV): P36327
- Venezuelan equine encephalitis virus (strain Mena II) (VEEV): Q9WJC7
- Venezuelan equine encephalitis virus (strain P676) (VEEV): P36328
- Venezuelan equine encephalitis virus (strain Trinidad donkey) (VEEV): P27282
- Western equine encephalitis virus (WEEV): P13896
- Whataroa virus (WHATV): H6SU08
- Xenopus laevis (African clawed frog): tent2-a (Q641A1), tent2-b (Q6DFA8), papola-a (P51004), papola-b (P51005), P51006
- Xenopus tropicalis (Western clawed frog) (Silurana tropicalis): tent2 (Q0VFA3), tut1 (A9JTS5), tent5b (F7E7M3)
- Yaba monkey tumor virus (strain VR587) (YMTV): PAPL (Q6TUY0)
- Yaba-like disease virus (YLDV): PAPL (Q9DHT0)
